MNXR155822: Dehydrosqualene desaturase 2

Reaction: All-trans-4,4'-diapo-zeta-carotene (MNXM1091940) + FADH2 (MNXM1105762) = All-trans-4,4'-diapophytofluene (MNXM1091944) + FAD (MNXM1364149)
Not balanced or not checked.
Compounds:
- All-trans-4,4'-diapo-zeta-carotene (MNXM1091940; biggM:44dpc)
- FADH2 (MNXM1105762; chebi:58307), C27H33N9O15P2, charge -2, SMILES CC1=CC2=C(C=C1C)N(C[C@H](O)[C@H](O)[C@H](O)COP(=O)([O-])OP(=O)([O-])OC[C@H]1O[C@@H](N3C=NC4=C3N=CN=C4N)[C@H](O)[C@@H]1O)C1=C(N2)C(=O)NC(=O)N1
- All-trans-4,4'-diapophytofluene (MNXM1091944; biggM:44dpptf)
- FAD (MNXM1364149; chebi:57692), C27H33N9O15P2, charge 0, SMILES CC1=CC2=C(C=C1C)N(C[C@H](O)[C@H](O)[C@H](O)COP(=O)(O)OP(=O)(O)OC[C@H]1O[C@@H](N3C=NC4=C3N=CN=C4N)[C@H](O)[C@@H]1O)C1=NC(=O)NC(=O)C1=N2

The same reaction in each source database:
- BiGG DHSQDS2 (Dehydrosqualene desaturase 2): Flavin adenine dinucleotide reduced + All-trans-4,4'-diapo-zeta-carotene = Flavin adenine dinucleotide oxidized + H+ + All-trans-4,4'-diapophytofluene
